bavachin
Homo sapiens, Comparative Toxicogenomics Database, MeSH C459212

Bavachin results in increased expression of protein:
- ATF4, ATF5, CTNNB1, DDIT3, DNM1L, MFF, WNT3A (PMID 37748667)

Bavachin results in increased expression of mRNA:
- CTNNB1, DNM1L, FIS1, WNT3A (PMID 37748667)

Bavachin results in decreased expression of protein:
- MFN1, MFN2, OPA1 (PMID 37748667)

Bavachin results in decreased expression of mRNA:
- MFN2, OPA1 (PMID 37748667)

Bavachin results in increased phosphorylation of protein:
- DNM1L (PMID 37748667)

Interactions in context:
- DNM1L protein affects the reaction [bavachin results in increased expression of ATF4 protein] (PMID 37748667)
- XAV939 inhibits the reaction [bavachin results in increased expression of ATF4 protein] (PMID 37748667)
- DNM1L protein affects the reaction [bavachin results in increased expression of ATF5 protein] (PMID 37748667)
- XAV939 inhibits the reaction [bavachin results in increased expression of ATF5 protein] (PMID 37748667)
- XAV939 inhibits the reaction [bavachin results in increased expression of CTNNB1 protein] (PMID 37748667)
- DNM1L protein affects the reaction [bavachin results in increased expression of DDIT3 protein] (PMID 37748667)
- XAV939 inhibits the reaction [bavachin results in increased expression of DDIT3 protein] (PMID 37748667)
- DNM1L protein affects the reaction [bavachin results in decreased expression of OPA1 protein] (PMID 37748667)
- XAV939 inhibits the reaction [bavachin results in increased expression of DNM1L protein] (PMID 37748667)
- XAV939 inhibits the reaction [bavachin results in decreased expression of OPA1 protein] (PMID 37748667)
- XAV939 inhibits the reaction [bavachin results in increased expression of WNT3A protein] (PMID 37748667)

Effects on cell and tissue processes:
- bavachin results in increased apoptotic process, in Liver, Cell Line (PMID 37748667)
- DNM1L protein affects the reaction [bavachin results in increased apoptotic process], in Liver, Cell Line (PMID 37748667)
- XAV939 inhibits the reaction [bavachin results in increased apoptotic process], in Liver, Cell Line (PMID 37748667)
- bavachin results in decreased cellular metabolic process, in Hep G2 Cells (PMID 37934567)
- bavachin results in decreased cellular metabolic process, in Colon, Cell Line, Tumor (PMID 37934567)
- bavachin affects regulation of mitochondrial membrane potential, in Liver, Cell Line, Mitochondria (PMID 37748667)
- DNM1L protein affects the reaction [bavachin affects regulation of mitochondrial membrane potential], in Liver, Cell Line, Mitochondria (PMID 37748667)
- XAV939 inhibits the reaction [bavachin affects regulation of mitochondrial membrane potential], in Liver, Cell Line, Mitochondria (PMID 37748667)
